Organism: Haemophilus influenzae (strain ATCC 51907 / DSM 11121 / KW20 / Rd)

Member: Elongation factor P, gene efp (HI_0328), UniProt P43771
  Location: Cytoplasm
  Function: Involved in peptide bond synthesis. Alleviates ribosome stalling that occurs when 3 or more consecutive Pro residues or the sequence PPG is present in a protein, possibly by augmenting the peptidyl transferase activity of the ribosome. Modification of Lys-34 is required for alleviation.
  Evidence for the pathway: by sequence model

Pathway: polypeptide chain elongation (protein biosynthesis) in Haemophilus influenzae (strain ATCC 51907 / DSM 11121 / KW20 / Rd).
